Receptor: Gosr1
Organism: Mus musculus
Protein name: Golgi SNAP receptor complex member 1

Ligands in cell-cell communication lists:
Ebi3 (Interleukin-27 subunit beta): listed by Yuzwa 2016